SNARE complex (STX1A, SNAP29)
Homo sapiens, CORUM

SNARE (N-ethylmaleimide-sensitive factor attachment protein receptor) complexes are responsible for membrane fusion in the secretory pathway. SNAP-29 is a general SNARE protein that inhibits SNARE disassembly and is implicated in synaptic transmission.

Functions: vesicle fusion; synaptic vesicle exocytosis; SNARE complex; synaptic vesicle transport; membrane fusion
Cell line: brain
Purification: two hybrid; coimmunoprecipitation; far western blotting
Reference: PMID 11707603

Subunits (2):
- SNAP29 (synaptosome associated protein 29): Synaptosomal-associated protein 29
- STX1A (syntaxin 1A): Syntaxin-1A
